Nedd4l (MGI:MGI:1933754)
GO-CAM causal activity model. Organism: Mus musculus.

Annotated activities:
- Nedd4l acts causally upstream of or within positive regulation of cation channel activity [genetic interaction: PMID 18981174]
- Nedd4l acts causally upstream of or within negative regulation of sodium ion transport [direct assay, mutant phenotype: PMID 17715136, PMID 18524855, PMID 21300902]
- Nedd4l acts causally upstream of or within positive regulation of sodium ion transport [genetic interaction: PMID 18981174]
- Nedd4l acts causally upstream of or within regulation of sodium ion transport [direct assay: PMID 32175648]
- Nedd4l acts causally upstream of or within negative regulation of systemic arterial blood pressure [mutant phenotype: PMID 18524855]
- Nedd4l acts causally upstream of or within regulation of bicellular tight junction assembly [direct assay: PMID 20504882]
- Nedd4l acts causally upstream of or within response to salt stress [mutant phenotype: PMID 18524855]
- Nedd4l has protein binding; input Grk2 [physical interaction: PMID 17544362]
- Nedd4l has protein binding; input Scn5a [physical interaction: PMID 32175648]
- Nedd4l has protein binding; input Scnn1b [physical interaction: PMID 17544362]
- Nedd4l has protein binding; input Wbp1l [physical interaction: PMID 31845480]
- Nedd4l has sodium channel inhibitor activity [direct assay: PMID 11149908]
- Nedd4l has ubiquitin protein ligase activity; part of ubiquitin-dependent protein catabolic process (input Scn5a) [direct assay: PMID 32175648]
- Nedd4l has ubiquitin protein ligase activity; input Ocln [direct assay: PMID 20504882]